anogenital distance (AGD), decreased
Key event 1688, AOP-Wiki

Level of organisation: Tissue
Organ: perineum
Component: process androgen receptor signaling pathway (GO:0030521), object Musculature of male perineum (FMA:264621), action disrupted
Upstream events: Decrease, androgen receptor activation; Altered, Transcription of genes by the androgen receptor; Decrease, intratesticular testosterone levels; Decrease, circulating testosterone levels
Taxa (evidence): human (moderate), rat (high), mouse (high)
Life stages: Foetal (high)
Sex: Male (high)

Part of:
- 5α-reductase inhibition leading to short anogenital distance (AGD) in male (mammalian) offspring (AOP 305, as adverse outcome)
- Androgen receptor (AR) antagonism leading to short anogenital distance (AGD) in male (mammalian) offspring (AOP 306, as adverse outcome)
- Decreased testosterone synthesis leading to short anogenital distance (AGD) in male (mammalian) offspring (AOP 307, as adverse outcome)
- Adverse Outcome Pathways diagram related to PBDEs associated male reproductive toxicity (AOP 476, as adverse outcome)

How it works:
The anogenital distance (AGD) refers to the distance between anus and the external genitalia. In rodents and humans, the male AGD is approximately twice the length as the female AGD (Salazar-Martinez et al, 2004; Schwartz et al, 2019). This sexual dimorphisms is a consequence of sex hormone-dependent development of secondary sexual characteristics (Schwartz et al, 2019). In males, it is believed that androgens (primarily DHT) activate AR-positive cells in non-myotic cells in the fetal perineum region to initiate differentiation of the perineal levator ani and bulbocavernosus (LABC) muscle complex (Ipulan et al, 2014). This AR-dependent process occurs within a critical window of development, around gestational days 15-18 in rats (MacLeod et al, 2010). In females, the absence of DHT prevents this masculinization effect from occurring.
The involvement of androgens in masculinization of the male fetus, including the perineum, has been known for a very long time (Jost, 1953), and AGD has historically been used to, for instance, sex newborn kittens. It is now well established that the AGD in newborns is a proxy readout for the intrauterine sex hormone milieu the fetus was developing. Too low androgen levels in XY fetuses makes the male AGD shorter, whereas excess (ectopic) androgen levels in XX fetuses makes the female AGD longer, in humans and rodents (Schwartz et al, 2019).

How it is measured or detected:
The AGD is a morphometric measurement carried out by trained technicians (rodents) or medical staff (humans).
In rodent studies AGD is assessed as the distance between the genital papilla and the anus, and measured using a stereomicroscope with a micrometer eyepiece. The AGD index (AGDi) is often calculated by dividing AGD by the cube root of the body weight. It is important in statistical analysis to use litter as the statistical unit. This is done when more than one pup from each litter is examined. Statistical analyses is adjusted using litter as an independent, random and nested factor. AGD are analysed using body weight as covariate as recommended in Guidance Document 151 (OECD, 2013).

Taxonomic applicability:
A short AGD in male offspring is a marker of insufficient androgen action during critical fetal developmental stages (Schwartz et al, 2019; Welsh et al, 2008). A short AGD is thus a sign of undervirilization, which is also associated with a series of male reproductive disorders, including genital malformations and infertility in humans (Juul et al, 2014; Skakkebaek et al, 2001).
There are numerous human epidemiological studies showing associations with intrauterine exposure to anti-androgenic chemicals and short AGD in newborn boys alongside other reproductive disorders (Schwartz et al, 2019). This underscores the human relevance of this AO. However, in reproductive toxicity studies and chemical risk assessment, rodents (rats and mice) are what is tested on. The list of chemicals inducing short male AGD in male rat offspring is extensive, as evidenced by the ‘stressor’ list and reviewed by (Schwartz et al, 2019).

References:
Aydoğan Ahbab M, Barlas N (2015) Influence of in utero di-n-hexyl phthalate and dicyclohexyl phthalate on fetal testicular development in rats. Toxicol Lett 233: 125-137
Boberg J, Axelstad M, Svingen T, Mandrup K, Christiansen S, Vinggaard AM, Hass U (2016) Multiple endocrine disrupting effects in rats perinatally exposed to butylparaben. Toxicol Sci 152: 244-256
Boberg J, Metzdorff S, Wortziger R, Axelstad M, Brokken L, Vinggaard AM, Dalgaard M, Nellemann C (2008) Impact of diisobutyl phthalate and other PPAR agonists on steroidogenesis and plasma insulin and leptin levels in fetal rats. Toxicology 250: 75-81
Bowman CJ, Barlow NJ, Turner KJ, Wallace DG, Foster PM (2003) Effects of in utero exposure to finasteride on androgen-dependent reproductive development in the male rat. Toxicol Sci 74: 393-406
Christiansen S, Boberg J, Axelstad M, Dalgaard M, Vinggaard AM, Metzdorff SB, Hass U (2010) Low-dose perinatal exposure to di(2-ethylhexyl) phthalate induces anti-androgenic effects in male rats. Reprod Toxicol 30: 313-321
Christiansen S, Scholze M, Dalgaard M, Vinggaard AM, Axelstad M, Kortenkamp A, Hass U (2009) Synergistic disruption of external male sex organ development by a mixture of four antiandrogens. Environ Health Perspect 117: 1839-1846
Draskau MK, Boberg J, Taxvig C, Pedersen M, Frandsen HL, Christiansen S, Svingen T (2019) In vitro and in vivo endocrine disrupting effects of the azole fungicides triticonazole and flusilazole. Environ Pollut 255: 113309
Ema M, Miyawaki E (2002) Effects on development of the reproductive system in male offspring of rats given butyl benzyl phthalate during late pregnancy. Reprod Toxicol 16: 71-76
Ema M, Miyawaki E, Hirose A, Kamata E (2003) Decreased anogenital distance and increased incidence of undescended testes in fetuses of rats given monobenzyl phthalate, a major metabolite of butyl benzyl phthalate. Reprod Toxicol 17: 407-412
Foster PM, Harris MW (2005) Changes in androgen-mediated reproductive development in male rat offspring following exposure to a single oral dose of flutamide at different gestational ages. Toxicol Sci 85: 1024-1032
Gray LE, Jr., Ostby J, Furr J, Price M, Veeramachaneni DN, Parks L (2000) Perinatal exposure to the phthalates DEHP, BBP, and DINP, but not DEP, DMP, or DOTP, alters sexual differentiation of the male rat. Toxicol Sci 58: 350-365
Gray LEJ, Ostby JS, Kelce WR (1994) Developmental effects of an environmental antiandrogen: the fungicide vinclozolin alters sex differentiation of the male rat. Toxicol Appl Pharmacol 129: 46-52
Hass U, Boberg J, Christiansen S, Jacobsen PR, Vinggaard AM, Taxvig C, Poulsen ME, Herrmann SS, Jensen BH, Petersen A, Clemmensen LH, Axelstad M (2012) Adverse effects on sexual development in rat offspring after low dose exposure to a mixture of endocrine disrupting pesticides. Reprod Toxicol 34: 261-274
Hass U, Scholze M, Christiansen S, Dalgaard M, Vinggaard AM, Axelstad M, Metzdorff SB, Kortenkamp A (2007) Combined exposure to anti-androgens exacerbates disruption of sexual differentiation in the rat. Environ Health Perspect 115 Suppl. 1: 122-128
Hoshino N, Iwai M, Okazaki Y (2005) A two-generation reproductive toxicity study of dicyclohexyl phthalate in rats. J Toxicol Sci 30 Spec No: 79-96
Hotchkiss AK, Parks-Saldutti LG, Ostby JS, Lambright C, Furr J, Vandenbergh JG, Gray LEJ (2004) A mixture of the "antiandrogens" linuron and butyl benzyl phthalate alters sexual differentiation of the male rat in a cumulative fashion. Biol Reprod 71: 1852-1861
Howdeshell KL, Furr J, Lambright CR, Rider CV, Wilson VS, Gray LE, Jr. (2007) Cumulative effects of dibutyl phthalate and diethylhexyl phthalate on male rat reproductive tract development: altered fetal steroid hormones and genes. Toxicol Sci 99: 190-202
Ipulan LA, Suzuki K, Sakamoto Y, Murashima A, Imai Y, Omori A, Nakagata N, Nishinakamura R, Valasek P, Yamada G (2014) Nonmyocytic androgen receptor regulates the sexually dimorphic development of the embryonic bulbocavernosus muscle. Endocrinology 155: 2467-2479
Jarfelt K, Dalgaard M, Hass U, Borch J, Jacobsen H, Ladefoged O (2005) Antiandrogenic effects in male rats perinatally exposed to a mixture of di(2-ethylhexyl) phthalate and di(2-ethylhexyl) adipate. Reprod Toxicol 19: 505-515
Jost A (1953) Problems of fetal endocrinology: The gonadal and hypophyseal hormones. Recent Prog Horm Res 8: 379-418
Juul A, Almstrup K, Andersson AM, Jensen TK, Jorgensen N, Main KM, Rajpert-De Meyts E, Toppari J, Skakkebaek NE (2014) Possible fetal determinants of male infertility. Nat Rev Endocrinol 10: 553-562
Kita DH, Meyer KB, Venturelli AC, Adams R, Machado DL, Morais RN, Swan SH, Gennings C, Martino-Andrade AJ (2016) Manipulation of pre and postnatal androgen environments and anogenital distance in rats. Toxicology 368-369: 152-161
Laier P, Metzdorff SB, Borch J, Hagen ML, Hass U, Christiansen S, Axelstad M, Kledal T, Dalgaard M, McKinnell C, Brokken LJ, Vinggaard AM (2006) Mechanisms of action underlying the antiandrogenic effects of the fungicide prochloraz. Toxicol Appl Pharmacol 213: 2
Li M, Qiu L, Zhang Y, Hua Y, Tu S, He Y, Wen S, Wang Q, Wei G (2013) Dose-related effect by maternal exposure to di-(2-ethylhexyl) phthalate plasticizer on inducing hypospadiac male rats. Environ Toxicol Pharmacol 35: 55-60
Lin H, Lian QQ, Hu GX, Jin Y, Zhang Y, Hardy DO, Chen GR, Lu ZQ, Sottas CM, Hardy MP, Ge RS (2009) In utero and lactational exposures to diethylhexyl-phthalate affect two populations of Leydig cells in male Long-Evans rats. Biol Reprod 80: 882-888
Loeffler IK, Peterson RE (1999) Interactive effects of TCDD and p,p'-DDE on male reproductive tract development in in utero and lactationally exposed rats. Toxicol Appl Pharmacol 154: 28-39
MacLeod DJ, Sharpe RM, Welsh M, Fisken M, Scott HM, Hutchison GR, Drake AJ, van den Driesche S (2010) Androgen action in the masculinization programming window and development of male reproductive organs. Int J Androl 33: 279-287
Matsuura I, Saitoh T, Ashina M, Wako Y, Iwata H, Toyota N, Ishizuka Y, Namiki M, Hoshino N, Tsuchitani M (2005) Evaluation of a two-generation reproduction toxicity study adding endpoints to detect endocrine disrupting activity using vinclozolin. J Toxicol Sci 30 Spec No: 163-168
McIntyre BS, Barlow NJ, Foster PM (2001) Androgen-mediated development in male rat offspring exposed to flutamide in utero: permanence and correlation of early postnatal changes in anogenital distance and nipple retention with malformations in androgen-dependent tissues. Toxicol Sci 62: 236-249
McIntyre BS, Barlow NJ, Sar M, Wallace DG, Foster PM (2002) Effects of in utero linuron exposure on rat Wolffian duct development. Reprod Toxicol 16: 131-139
Melching-Kollmuss S, Fussell KC, Schneider S, Buesen R, Groeters S, Strauss V, van Ravenzwaay B (2017) Comparing effect levels of regulatory studies with endpoints derived in targeted anti-androgenic studies: example prochloraz. Arch Toxicol 91: 143-162
Moore RW, Rudy TA, Lin TM, Ko K, Peterson RE (2001) Abnormalities of sexual development in male rats with in utero and lactational exposure to the antiandrogenic plasticizer Di(2-ethylhexyl) phthalate. Environ Health Perspect 109: 229-237
Mylchreest E, Sar M, Cattley RC, Foster PM (1999) Disruption of androgen-regulated male reproductive development by di(n-butyl) phthalate during late gestation in rats is different from flutamide. Toxicol Appl Pharmacol 156: 81-95
Nagao T, Ohta R, Marumo H, Shindo T, Yoshimura S, Ono H (2000) Effect of butyl benzyl phthalate in Sprague-Dawley rats after gavage administration: a two-generation reproductive study. Reprod Toxicol 14: 513-532
Nardelli TC, Albert O, Lalancette C, Culty M, Hales BF, Robaire B (2017) In utero and lactational exposure study in rats to identify replacements for di(2-ethylhexyl) phthalate. Sci Rep 7: 3862
Noriega NC, Ostby J, Lambright C, Wilson VS, Gray LE, Jr. (2005) Late gestational exposure to the fungicide prochloraz delays the onset of parturition and causes reproductive malformations in male but not female rat offspring. Biol Reprod 72: 1324-1335
OECD. (2013) Guidance document in support of the test guideline on the extended one generation reproductive toxicity study No. 151.
Ostby J, Kelce WR, Lambright C, Wolf CJ, Mann P, Gray CLJ (1999) The fungicide procymidone alters sexual differentiation in the male rat by acting as an androgen-receptor antagonist in vivo and in vitro. Toxicol Ind Health 15: 80-93
Saillenfait AM, Gallissot F, Sabaté JP (2009a) Differential developmental toxicities of di-n-hexyl phthalate and dicyclohexyl phthalate administered orally to rats. J Appl Toxicol 29: 510-521
Saillenfait AM, Roudot AC, Gallissot F, Sabaté JP (2011) Prenatal developmental toxicity studies on di-n-heptyl and di-n-octyl phthalates in Sprague-Dawley rats. Reprod Toxicol 32: 268-276
Saillenfait AM, Sabaté JP, Gallissot F (2009b) Effects of in utero exposure to di-n-hexyl phthalate on the reproductive development of the male rat. Reprod Toxicol 28: 468-476
Salazar-Martinez E, Romano-Riquer P, Yanez-Marquez E, Longnecker MP, Hernandez-Avila M (2004) Anogenital distance in human male and female newborns: a descriptive, cross-sectional study. Environ Health 3: 8
Schneider S, Kaufmann W, Strauss V, van Ravenzwaay B (2011) Vinclozolin: a feasibility and sensitivity study of the ILSI-HESI F1-extended one-generation rat reproduction protocol. Regulatory Toxicology and Pharmacology 59: 91-100
Schwartz CL, Christiansen S, Vinggaard AM, Axelstad M, Hass U, Svingen T (2019) Anogenital distance as a toxicological or clinical marker for fetal androgen action and risk for reproductive disorders. Arch Toxicol 93: 253-272
Scott HM, Hutchison GR, Mahood IK, Hallmark N, Welsh M, De Gendt K, Verhoeven H, O'Shaughnessy P, Sharpe RM (2007) Role of androgens in fetal testis development and dysgenesis. Endocrinology 148: 2027-2036
Skakkebaek NE, Rajpert-De Meyts E, Main KM (2001) Testicular dysgenesis syndrome: an increasingly common developmental disorder with environmental aspects. Hum Reprod 16: 972-978
Taxvig C, Vinggaard AM, Hass U, Axelstad M, Metzdorff S, Nellemann C (2008) Endocrine-disrupting properties in vivo of widely used azole fungicides. Int J Androl 31: 170-177
Turner KJ, Barlow NJ, Struve MF, Wallace DG, Gaido KW, Dorman DC, Foster PM (2002) Effects of in utero exposure to the organophosphate insecticide fenitrothion on androgen-dependent reproductive development in the Crl:CD(SD)BR rat. Toxicol Sci 68: 174-183
Tyl RW, Myers CB, Marr MC, Fail PA, Seely JC, Brine DR, Barter RA, Butala JH (2004) Reproductive toxicity evaluation of dietary butyl benzyl phthalate (BBP) in rats. Reprod Toxicol 18: 241-264
Van den Driesche S, Kolovos P, Platts S, Drake AJ, Sharpe RM (2012) Inter-relationship between testicular dysgenesis and Leydig cell function in the masculinization programming window in the rat. PloS one 7: e30111
Welsh M, Saunders PT, Fisken M, Scott HM, Hutchison GR, Smith LB, Sharpe RM (2008) Identification in rats of a programming window for reproductive tract masculinization, disruption of which leads to hypospadias and cryptorchidism. J Clin Invest 118: 1479-1490
Welsh M, Saunders PT, Sharpe RM (2007) The critical time window for androgen-dependent development of the Wolffian duct in the rat. Endocrinology 148: 3185-3195
Wolf CJ, LeBlanc GA, Gray LE, Jr. (2004) Interactive effects of vinclozolin and testosterone propionate on pregnancy and sexual differentiation of the male and female SD rat. Toxicol Sci 78: 135-143
Wolf CJJ, Lambright C, Mann P, Price M, Cooper RL, Ostby J, Gray CLJ (1999) Administration of potentially antiandrogenic pesticides (procymidone, linuron, iprodione, chlozolinate, p,p'-DDE, and ketoconazole) and toxic substances (dibutyl- and diethylhexyl phthalate, PCB 169, and ethane dimethane sulphonate) during sexual differentiation produces diverse profiles of reproductive malformations in the male rat. Toxicol Ind Health 15: 94-118
Zhang L, Dong L, Ding S, Qiao P, Wang C, Zhang M, Zhang L, Du Q, Li Y, Tang N, Chang B (2014) Effects of n-butylparaben on steroidogenesis and spermatogenesis through changed E₂ levels in male rat offspring. Environ Toxicol Pharmacol 37: 705-717